MIR181B1 (microRNA 181b-1)
Signalling relations curated in SPIKE. Organism: Homo sapiens.

- Member of: mir181 (family)
- Upstream: STAT3 activates (+) MIR181B1 by transcription regulation [Ma 2011, PMID 21502305] [Iliopoulos 2010, PMID 20797623]
- Downstream: MIR181B1 inhibits (-) CYLD by mrna stability [Ma 2011, PMID 21502305] [Iliopoulos 2010, PMID 20797623]